Pathway figure: Bile acid synthesis pathways
Paper: Bile acid-based therapies for non-alcoholic steatohepatitis and alcoholic liver disease. Tiangang Li, et al. Hepatobiliary Surg Nutr. 2020 Apr;9(2):152-169. PMC7188552, Figure 2
Automatic matches of the figure's words to Homo sapiens gene names (unchecked): CYP7A1, CYP27A1, CYP7B1, CYP8B1

Caption: Bile acid synthesis pathways. The classic and alternative bile acid synthesis pathways and major enzymes involved in bile acid synthesis. Major enzymes in the pathways are shown. CYP7A1 is the rate-limiting enzyme in the classic bile acid synthesis pathway. In humans, hepatic bile acid synthesis produces the primary bile acid cholic acid and CDCA. In the small and large intestine, primary bile acids can be deconjugated by BSH and then modified by bacterial enzymes to produce secondary bile acids. Bacterial 7α-dehydroxylase removes C7 hydroxyl group to convert cholic acid to DCA and CDCA to LCA. Other secondary bile acids also exist at very low abundance in the bile acid pool. CDCA, chenodeoxycholic acid; DCA, deoxycholic acid; LCA, lithocholic acid; BSH, bile salt hydrolases.
